Dethiobiotin
KEGG compound C01909
Also called: Desthiobiotin

## Properties
  Formula: C10H18N2O3
  Exact mass: 214.1317
  Mol weight: 214.26

## Reactions
  Dethiobiotin + Sulfur donor + 2 S-Adenosyl-L-methionine + 2 e- + 2 H+ <=> Biotin + 2 L-Methionine + 2 5'-Deoxyadenosine (R01078, EC 2.8.1.6)
  ATP + 7,8-Diaminononanoate + CO2 <=> ADP + Orthophosphate + Dethiobiotin (R03182, EC 6.3.3.3)
  8-Amino-7-(carboxyamino)nonanoate + ATP <=> Dethiobiotin + ADP + Orthophosphate (R12934, EC 6.3.3.3)

## Pathways
  Biotin metabolism (map00780)
  Metabolic pathways (map01100)
  Biosynthesis of cofactors (map01240)

## Modules
  Biotin biosynthesis, pimeloyl-ACP/CoA => biotin (M00123)
  Biotin biosynthesis, BioI pathway, long-chain-acyl-ACP => pimeloyl-ACP => biotin (M00573)
  Biotin biosynthesis, BioW pathway, pimelate => pimeloyl-CoA => biotin (M00577)
  Biotin biosynthesis, BioU pathway, pimeloyl-ACP/CoA => biotin (M00950)

## Cross-references
  CAS: 533-48-2
  PubChem: 5017
  ChEBI: 16691
  KNApSAcK: C00000757
  J-GLOBAL: J9.406D
